Regulon: T-box(Tyr) regulon
Species: Staphylococcus aureus subsp. aureus N315
Database: RegPrecise 3
Biological process: Amino acid metabolism
Effector: Tyr-tRNA
Regulator family: RF00230
Regulog: T-box(Tyr) - Staphylococcaceae
Regulator type: RNA regulatory element
Size: 1 genes in 1 operons
Method: comparative genomics reconstruction; positions are relative to the first gene's start codon

Regulated operons:
- tyrS. Element: TAAAGAATAGGATAA... at -295 (score 80.5). Genes: tyrS (SA1550): Tyrosyl-tRNA synthetase (EC 6.1.1.1).
